Reactions of EC class 2.8.5 outside named pathways (BKMS-react)

1. 3-phospho-L-serine + thiosulfate = S-sulfo-L-cysteine + phosphate
   enzyme: S-sulfo-L-cysteine synthase (3-phospho-L-serine-dependent) (EC 2.8.5.1)
   note: natural substrates
   ids: MetaCyc RXN-18665; BRENDA BR52420
2. [SoxY protein]-L-cysteine + Thiosulfate + 2 Ferricytochrome c <=> [SoxY protein]-S-sulfosulfanyl-L-cysteine + 2 Ferrocytochrome c + 2 H+
   enzyme: L-cysteine S-thiosulfotransferase (EC 2.8.5.2)
   note: natural substrates, protein
   ids: BRENDA BR52487
3. [SoxY protein]-S-sulfanyl-L-cysteine + Thiosulfate + 2 Ferricytochrome c <=> [SoxY protein]-S-(2-sulfodisulfanyl)-L-cysteine + 2 Ferrocytochrome c + 2 H+
   enzyme: L-cysteine S-thiosulfotransferase (EC 2.8.5.2)
   note: natural substrates, protein
   ids: BRENDA BR52488